Branched Chain Amino Acid Biosynthesis in Methanococcus maripaludis
Subsystem of Richards2016 - Genome-scale metabolic reconstruction of Methanococcus maripaludis (iMR539) (BioModels BIOMD0000001099), a genome-scale metabolic model of Methanococcus maripaludis. It holds 14 reactions and 10 genes.

reaction | equation | compartment | EC | gene rule | PMID
rxn00806[c0]: L-Leucine:2-oxoglutarate aminotransferase | 2-Oxoglutarate + L-Leucine <-> L-Glutamate + 4MOP | cytosol | 2.6.1.42, 2.6.1.6, 2.6.1.67 | MMP0132 | -
rxn03437[c0]: (R)-2,3-Dihydroxy-3-methylpentanoate hydro-lyase | 2,3-Dihydroxy-3-methylvalerate -> H2O + 3MOP | cytosol | 4.2.1.9 | MMP0318 | -
rxn03062[c0]: 3-Isopropylmalate:NAD+ oxidoreductase | NAD + 3-Isopropylmalate <-> H+ + NADH + 2-isopropyl-3-oxosuccinate | cytosol | 1.1.1.85 | MMP0539 | -
rxn03435[c0]: (R)-2,3-Dihydroxy-3-methylpentanoate:NADP+ oxidoreductase | NADP + 2,3-Dihydroxy-3-methylvalerate <-> H+ + NADPH + (R)-3-Hydroxy-3-methyl-2-oxopentanoate | cytosol | 1.1.1.86 | MMP0654 | -
rxn03436[c0]: (S)-2-Aceto-2-hydroxybutanoate:NADP+ oxidoreductase (isomerizing) | 2-Aceto-2-hydroxybutanoate <-> (R)-3-Hydroxy-3-methyl-2-oxopentanoate | cytosol | 1.1.1.86, 5.4.99.3 | MMP0654 | -
rxn02186[c0]: 2,3-Dihydroxy-3-methylbutanoate:NADP+ oxidoreductase (isomerizing) | H+ + NADPH + ALCTT <-> NADP + 2,3-Dihydroxy-isovalerate | cytosol | 1.1.1.86 | MMP0654 | -
rxn00898[c0]: 2,3-Dihydroxy-3-methylbutanoate hydro-lyase | 2,3-Dihydroxy-isovalerate -> H2O + 3-Methyl-2-oxobutanoate | cytosol | 4.2.1.9 | MMP0318 | -
rxn00902[c0]: 3-Carboxy-3-hydroxy-4-methylpentanoate 3-methyl-2-oxobutanoate-lyase | Acetyl-CoA + H2O + 3-Methyl-2-oxobutanoate -> H+ + CoA + 2-Isopropylmalate | cytosol | 2.3.3.13, 4.1.3.12 | MMP1063 | -
rxn02789[c0]: 2-Isopropylmalate hydro-lyase | 2-Isopropylmalate <-> H2O + 2-Isopropylmaleate | cytosol | 4.2.1.33 | MMP0136 or MMP1149 | -
rxn02811[c0]: 3-Isopropylmalate hydro-lyase | 3-Isopropylmalate <-> H2O + 2-Isopropylmaleate | cytosol | 4.2.1.33 | MMP1149 and MMP0136 | -
rxn03068[c0]: (R)-2,3-Dihydroxy-3-methylbutanoate:NADP+ oxidoreductase | NADP + 2,3-Dihydroxy-isovalerate <-> H+ + NADPH + 2-Oxo-3-hydroxyisovalerate | cytosol | 1.1.1.86 | MMP0654 | -
rxn01790[c0]: (R)-Pantoate:NADP+ 2-oxidoreductase | NADP + Pantoate <-> H+ + NADPH + 2-Dehydropantoate | cytosol | 1.1.1.169 | MMP0672 or MMP0654 | -
rxn00737[c0]: L-threonine ammonia-lyase | L-Threonine -> NH3 + 2-Oxobutyrate | cytosol | 4.3.1.19 | - | -
rxn03194[c0]: (S)-2-Aceto-2-hydroxybutanoate pyruvate-lyase (carboxylating) | 2-Hydroxyethyl-ThPP + 2-Oxobutyrate <-> 2-Aceto-2-hydroxybutanoate + TPP | cytosol | 2.2.1.6 | MMP0651 and MMP0650 | -